EC 5.1.3.28: UDP-N-acetyl-L-fucosamine synthase (BRENDA)
Reaction: UDP-2-acetamido-2,6-dideoxy-beta-L-talose = UDP-N-acetyl-beta-L-fucosamine
Class: Isomerases > Racemases and epimerases > Acting on carbohydrates and derivatives
Synonyms: Cap5G, WbjD
MetaCyc pathways: UDP-N-acetyl-beta-L-fucosamine biosynthesis

Mulrooney, E.F.; Poon, K.K.; McNally, D.J.; Brisson, J.R.; Lam, J.S. Biosynthesis of UDP-N-acetyl-L-fucosamine, a precursor to the biosynthesis of lipopolysaccharide in Pseudomonas aeruginosa serotype O11 (2005), J. Biol. Chem., 280, 19535-19542.
Organisms: Pseudomonas aeruginosa, Pseudomonas aeruginosa serotype O11
Protein: wbjD (Q9XC59) [Pseudomonas aeruginosa, Pseudomonas aeruginosa serotype O11]
Natural substrates and products: UDP-2-acetamido-2,6-dideoxy-beta-L-talose -> UDP-N-acetyl-beta-L-fucosamine (the enzyme is involved in bacterial polysaccharide biosynthesis) [Pseudomonas aeruginosa, Pseudomonas aeruginosa serotype O11]
Substrates and products: UDP-2-acetamido-2,6-dideoxy-beta-L-talose <=> UDP-N-acetyl-beta-L-fucosamine (UDP-2-acetamido-2,6-dideoxy-beta-L-talose i.e. UDP-N-acetyl-beta-L-pneumosamine. At pH 9.0, the C-2 epimerization reaction catalyzed by WbjD favors the production of UDP-N-acetyl-beta-L-fucosamine over UDP-2-acetamido-2,6-dideoxy-beta-L-talose) [Pseudomonas aeruginosa, Pseudomonas aeruginosa serotype O11]
Function: physiological function (the enzyme is involved in bacterial polysaccharide biosynthesis) [Pseudomonas aeruginosa]
Temperature optimum: 37 °C (assay at) [Pseudomonas aeruginosa]
Cloning: overexpression in Escherichia coli [Pseudomonas aeruginosa]
Names used: Cap5G [Pseudomonas aeruginosa]; WbjD [Pseudomonas aeruginosa]

Kneidinger, B.; Larocque, S.; Brisson, J.R.; Cadotte, N.; Lam, J.S. Biosynthesis of 2-acetamido-2,6-dideoxy-L-hexoses in bacteria follows a pattern distinct from those of the pathways of 6-deoxy-L-hexoses (2003), Biochem. J., 371, 989-995.
Organisms: Pseudomonas aeruginosa
Natural substrates and products: UDP-2-acetamido-2,6-dideoxy-beta-L-talose -> UDP-N-acetyl-beta-L-fucosamine (specific substrate); UDP-N-acetyl-L-pneumosamine -> UDP-N-acetyl-beta-L-fucosamine
Names used: WbjD

Kneidinger, B.; ORiordan, K.; Li, J.; Brisson, J.; Lee, J.; Lam, J. Three highly conserved proteins catalyze the conversion of UDP-N-acetyl-D-glucosamine to precursors for the biosynthesis of O antigen in Pseudomonas aeruginosa O11 and capsule in Staphylococcus aureus type 5: Implications for the UDP-N-acetyl-L-fucosamine (2003), J. Biol. Chem., 278, 3615-3627.
Organisms: Pseudomonas aeruginosa, Pseudomonas aeruginosa O11, Staphylococcus aureus, Staphylococcus aureus Newman
Substrates and products: no activity with UDP-D-GlcNAc [Staphylococcus aureus, Pseudomonas aeruginosa, Staphylococcus aureus Newman, Pseudomonas aeruginosa O11]; UDP-2-acetamido-2,6-dideoxy-beta-L-talose -> UDP-N-acetyl-beta-L-fucosamine [Staphylococcus aureus, Pseudomonas aeruginosa, Staphylococcus aureus Newman, Pseudomonas aeruginosa O11]
Subunits: x * 43900, calculated from amino acid sequence [Staphylococcus aureus, Pseudomonas aeruginosa]
Molecular weight: 43900 Da (x * 43900, calculated from amino acid sequence) [Staphylococcus aureus, Pseudomonas aeruginosa]
Cloning: expressed in Escherichia coli [Staphylococcus aureus, Pseudomonas aeruginosa]
Purification: nickel chelating column chromatography [Staphylococcus aureus, Pseudomonas aeruginosa]
Names used: Cap5G [Staphylococcus aureus]; WbjD [Pseudomonas aeruginosa]